Curated chemical-gene interactions, Comparative Toxicogenomics Database
Organism: organism not stated

Interactions in context:
- TYR protein results in increased oxidation of the compound (PMID 19944085)

Compound: 3-hydroxybenzyl alcohol (MeSH C011276)
